Enterotoxigenic Escherichia coli (ETEC) infection
KEGG disease H00280
Category: Bacterial infectious disease

Enterotoxigenic Escherichia coli (ETEC) infection is one of the main causes of infantile diarrhea in developing countries and an important etiologic agent for traveler's diarrhea. ETEC strains colonize the small intestine, secrete heat-labile (cholera toxin-like) and heat-stable enterotoxins, and cause watery diarrhea.

Pathogens:
- Escherichia coli O78:H11
- Escherichia coli O139:H28

Classification:
- Human diseases in ICD-11 classification > 01 Certain infectious or parasitic diseases > Gastroenteritis or colitis of infectious origin > Bacterial intestinal infections > 1A03  Intestinal infections due to Escherichia coli
- Genome-based classification of infectious diseases > Bacterial infections > Infections caused by enterobacteria

Cross-references:
- ICD-11: 1A03.1
- MeSH: D004927

References:
- Qadri F et al. Enterotoxigenic Escherichia coli in developing countries: epidemiology, microbiology, clinical features, treatment, and prevention. Clin Microbiol Rev 18:465-83 (2005) doi:10.1128/CMR.18.3.465-483.2005
- Turner SM et al. Weapons of mass destruction: virulence factors of the global killer enterotoxigenic Escherichia coli. FEMS Microbiol Lett 263:10-20 (2006) doi:10.1111/j.1574-6968.2006.00401.x
